Pantoprazole Drug Metabolism Action Pathway (PW144343)

Organism: Homo sapiens
Category: Drug Action

Compounds and other labels in the diagram:
Pantoprazole